Ortholog: basic salivary proline-rich protein 3/4
KEGG ortholog K25721
Symbol: PRB3_4

[Genes in model organisms]
- Homo sapiens (human): PRB3, PRB4
